Reaction: 12-oxo-trans-10-dodecenoic acid (MNXM4950) [side 1] = 12-oxo-trans-10-dodecenoic acid (MNXM4950) [side 2]
Mass and charge balanced. Transport between compartments.
Compounds:
- 12-oxo-trans-10-dodecenoic acid (MNXM4950; chebi:19144), C12H20O3, charge 0, SMILES O=C/C=C/CCCCCCCCC(=O)O

The same reaction in each source database:
- ModelSEED: Traumatin [outside] = Traumatin [inside]

Names: TRANS-RXNAVI-26408.ce.brachyexp.12-OXO-TRANS-10-DODECENOATE_12-OXO-TRANS-10-DODECENOATE

Source identifiers: ModelSEED rxn29347
MetaNetX MNXR178689
